Possible Homo sapiens genes, matched automatically to the figure's text: TGFA, SMAD3, HDAC6, SMAD7, AJUBA, TPX2, CXCR4, CXCL12, ECT2, RHOA, CHAT, ERBB2, ITCH, SMAD1, ZYX, LYN, CRKL, LCK, FYN

Caption: A. Schematic of structure of the HEF1/NEDD9/CasL protein. Human HEF1 is 834 amino acids; key functional domains include an amino-terminal SH3 domains, which binds FAK; a “substrate domain” (SD) containing multiple embedded SH2 binding sites, analogous to the mechanosensing domain of p130Cas recently described by Sawada et al.; a likely four-helix bundle, based on molecular modeling of primary sequence of HEF1 against the crystal coordinates for the conserved region of p130Cas (results not shown); and an evolutionarily conserved C-terminal domain, which binds Src family kinases and other proteins (indicated with a “?” as details of structure remain unknown). B. HEF1 (indicated in bright yellow, with “H”) is a component of the integrin dependent Src-FAK-Crk migration signaling cascade; influences cellular homing through CHAT/CXCR4; engages in crosstalk with the Ras pathway; is an intermediate in TGF-β-dependent signaling; activates the centrosomal Aurora-A/Ajuba/TPX2 machinery governing mitotic entry and cytokinesis; and activates Aurora-A/HDAC6 at the basal body to initiate ciliary disassembly. C. Curated online resources (based on experimentally well-validated protein interaction data) indicate numerous direct HEF1 interactions with cancer-related signaling pathways. Blue lines indicate protein interactions; many HEF1 partners also take part in extensive self-interactions within functional clusters that are likely augmented by increased HEF1 levels. Clusters shown in rose are particularly relevant to FAK/Src/integrin; in green, to CHAT/Rap1; in blue, to Aurora A; in gold, to TGF-β/SMADs; in yellow, all others. All HEF1-only interactions present in online databases are shown as blue lines; for contrast, common interactions of BCAR1/p130Cas are also shown as dashed pink lines. Interactions between all other proteins (including functional as well as physical interactions) are shown in green. For clarity, only interactions relevant to the discussion in this review are shown. Data on protein-protein interactions were collected in Cytoscape (http://cytoscape.org/), combining data from a Bionet plugin (http://err.bio.nyu.edu/cytoscape/bionetbuilder/), and EMBL String (string.embl.de/), with each retrieving information from several databases, including DIP (http://dip.doe-mbi.ucla.edu/), BIND (http://www.bind.ca/), KEGG (http://www.genome.jp/kegg/), Prolinks (http://mysql5.mbi.ucla.edu/cgi-bin/functionator/pronav), HPRD (http://www.hprd.org/), and The BioGrid (http://www.thebiogrid.org/).
Paper: A new central scaffold for metastasis: parsing HEF1/Cas-L/NEDD9. Geraldine M. O’Neill, et al. Cancer Res. ;67(19):8975-8979. PMC2637184, F1
Pathway figure: New central scaffold for metastasis: parsing HEF1/Cas-L/NEDD9
